One subsystem of hanpo-GEM, a genome-scale metabolic model of Ogataea polymorpha: 9 reactions and 8 genes.

- D-ribulose 5-phosphate => 2-hydroxy-3-oxobutyl phosphate + formate + H+ in the cytoplasm. 3,4-dihydroxy-2-butanone-4-phosphate synthase (EC 4.1.99.12), encoded by Hanpo2_25583. PMID 12595523. KEGG R07281.
- 2-hydroxy-3-oxobutyl phosphate + 5-amino-6-(D-ribitylamino)uracil => 6,7-dimethyl-8-(1-D-ribityl)lumazine + 2 H2O + phosphate in the cytoplasm. riboflavin synthase (EC 2.5.1.78), encoded by Hanpo2_15842. KEGG R04457.
- 2 6,7-dimethyl-8-(1-D-ribityl)lumazine => 5-amino-6-(D-ribitylamino)uracil + riboflavin in the cytoplasm. riboflavin synthase (EC 2.5.1.9), encoded by Hanpo2_98503. KEGG R00066.
- FMN + H2O => phosphate + riboflavin in the extracellular. acid phosphatase (secreted) (EC 3.1.3.2), encoded by Hanpo2_75774 or Hanpo2_76934. PMID 13405892. KEGG R00548.
- GTP + 3 H2O => 2,5-diamino-4-hydroxy-6-(5-phosphoribosylamino)pyrimidine + diphosphate + formate + 2 H+ in the cytoplasm. GTP cyclohydrolase II (EC 3.5.4.25), encoded by Hanpo2_16289. KEGG R00425.
- 2,5-diamino-4-hydroxy-6-(5-phosphoribosylamino)pyrimidine + H+ + NADPH => 2,5-diamino-6-(5-phosphono)ribitylamino-4(3H)-pyrimidinone + NADP(+) in the cytoplasm. 2,5-diamino-6-ribosylamino-4(3H)-pyrimidinone 5'-phosphate reductase (NADPH) (EC 1.1.1.302), encoded by Hanpo2_82246. PMID 9068650. KEGG R09376.
- 2,5-diamino-6-(5-phosphono)ribitylamino-4(3H)-pyrimidinone + H+ + H2O => 5-amino-6-(5-phosphoribitylamino)uracil + ammonium in the cytoplasm. 2,5-diamino-6-ribitylamino-4(3H)-pyrimidinone 5'-phosphate deaminase (EC 3.5.4.26, 5.4.99.28), encoded by Hanpo2_82845. PMID 9068650.
- 2 H2O + TDP => H+ + 2 phosphate + thiamine in the extracellular. thiamin diphosphatase (EC 3.1.3.2), encoded by Hanpo2_75774 or Hanpo2_76934.
- H2O + TMP => phosphate + thiamine in the extracellular. thiamin phosphatase (EC 3.1.3.2), encoded by Hanpo2_75774 or Hanpo2_76934. KEGG R02135.

Subsystem: Riboflavin metabolism